TRAF6 mediated IRF7 activation

Organism: Homo sapiens
Source: Reactome R-HSA-933541

TRAF6 is crucial for both DDX58 (RIG-I)- and IFIH1 (MDA5)-mediated antiviral responses. The absence of TRAF6 resulted in enhanced viral replication and a significant reduction in the production of type I IFNs and IL6 after infection with RNA virus. Activation of NF-kB and IRF7, but not that of IRF3, was significantly impaired during RIG-like helicases (RLHs) signaling in the absence of TRAF6. TRAF6-induced activation of IRF is likely to be specific for IRF7, while TRAF3 is thought to activate both IRF3 and IRF7. These results strongly suggest that the TRAF6- and TRAF3-dependent pathways are likely to bifurcate at mitochondrial antiviral-signaling protein MAVS (IPS-1), but to converge later at IRF7 in order to co-operatively induce sufficient production of type I IFNs during RLH signaling.
Evidence (PubMed): 19479062

Parent pathway: DDX58/IFIH1-mediated induction of interferon-alpha/beta

Steps in order:

Step 1. Recruitment of TRAF6/TRAF2 to MAVS
Equation: TRAF2, TRAF6 [cytosol] + viral dsRNA:IFIH1, viral dsRNA:K63polyUb-DDX58:MAVS [mitochondrial outer membrane] => dsRNA:RIG-I/MDA5:IPS-1:TRAF2/TRAF6 [mitochondrial outer membrane]
Mitochondrial antiviral-signaling protein (MAVS or IPS-1) interacts with TRAF2 and TRAF6 through its consensus TRAF-interaction motif (TIM) (TRAF2 143-PVGET-147 and TRAF6 153-PGENSE-158 & 455-PEENEY-460). Although MAVS (IPS-1) can bind to both TRAF6 and TRAF2, TRAF2 binding is not required for MAVS activation of NF-kappaB.
Where:
  TRAF2, TRAF6 = any of TRAF2, TRAF6
  viral dsRNA:IFIH1, viral dsRNA:K63polyUb-DDX58:MAVS = complex of MAVS, dsRNA:RIG-I/MDA5
  dsRNA:RIG-I/MDA5 = any of viral dsRNA:IFIH1, 2xviral dsRNA:2xK63polyUb-DDX58:2xRNF135,TRIM25:2xATP
  viral dsRNA:IFIH1 = complex of IFIH1, MDA5 ligand
  MDA5 ligand = any of MV dsRNA intermediate form, FLUAV dsRNA Stranded, RSV dsRNA
  2xviral dsRNA:2xK63polyUb-DDX58:2xRNF135,TRIM25:2xATP = complex of 2 RNF135,TRIM25,TRIM4, 2 DDX58 ligand, 2 ATP, 2 Ub-RIG-I (RIGI)
  RNF135,TRIM25,TRIM4 = any of RNF135, TRIM25, TRIM4
  DDX58 ligand = any of FLUAV dsRNA Stranded, 5'-ppp poly-U/UC RNA variants, RV RNA
  Ub-RIG-I (RIGI): with ubiquitinylated lysine at 154, ubiquitinylated lysine at 164, ubiquitinylated lysine at 172
  dsRNA:RIG-I/MDA5:IPS-1:TRAF2/TRAF6 = complex of IPS-1:TRAF2/TRAF6, dsRNA:RIG-I/MDA5
  IPS-1:TRAF2/TRAF6 = complex of MAVS, TRAF2, TRAF6
Evidence (PubMed): 19479062, 17029998, 16153868
Leads to: step 2
Leads on, in another pathway, to: Interaction of MEKK1 with TRAF6 (in TRAF6 mediated NF-kB activation)

Step 2. Recruitment of TANK to TRAF6
Equation: TANK [cytosol] + dsRNA:RIG-I/MDA5:IPS-1:TRAF2/TRAF6 [mitochondrial outer membrane] => dsRNA:DDX58/IFIH1:MAVS:TRAF2/TRAF6:TANK [mitochondrial outer membrane]
TRAF family member-associated NF-kappaB activator (TANK, also known as I-TRAF) plays an important role in IFN induction through both RIG-I and Toll-like receptor-dependent pathways. TANK has been identified as a TRAF6 binding protein. Transient transfection experiments in 293T cells revealed that TRAF6 associates with MAVS (IPS-1), TBK1, IKBKE (IKKi), and TANK (Konno et al. 2009).
Where:
  dsRNA:DDX58/IFIH1:MAVS:TRAF2/TRAF6:TANK = complex of TANK, dsRNA:RIG-I/MDA5:IPS-1:TRAF2/TRAF6
Evidence (PubMed): 19668221, 17327220, 19479062
Leads to: step 3

Step 3. Recruitment of TBK1/IKK epsilon complex to TANK:TRAF6
Equation: TBK1/IKKi:SIKE1 [cytosol] + dsRNA:DDX58/IFIH1:MAVS:TRAF2/TRAF6:TANK [mitochondrial outer membrane] => SIKE1 [cytosol] + dsRNA:DDX58/IFIH1:MAVS:TRAF2/TRAF6:TANK:TBK1/IKBKE [mitochondrial outer membrane]
TANK acts as an adapter protein and regulates the assembly of TBK1/IKK epsilon complex with upstream signaling molecules. SIKE (for Suppressor of IKKepsilon) interacts with IKKepsilon and TBK1. SIKE is associated with TBK1 under physiological condition and dissociated from TBK1 upon viral infection. Overexpression of SIKE disrupted the interactions of IKKepsilon or TBK1 with RIG-1.
Where:
  TBK1/IKKi:SIKE1 = complex of SIKE1, TBK1, IKBKE
  TBK1, IKBKE = any of IKBKE, TBK1
  dsRNA:DDX58/IFIH1:MAVS:TRAF2/TRAF6:TANK:TBK1/IKBKE = complex of TBK1, IKBKE, dsRNA:DDX58/IFIH1:MAVS:TRAF2/TRAF6:TANK
Evidence (PubMed): 19479062, 10581243, 12133833
Leads to: step 9, step 4

Step 4. Recruitment of IRF7 to TRAF6
Equation: dsRNA:DDX58/IFIH1:MAVS:TRAF2/TRAF6:TANK:2xpS172-TBK1/IKBKE [mitochondrial outer membrane] + IRF7 [cytosol] => dsRNA:DDX58/IFIH1:MAVS:TRAF2/TRAF6:TANK:TBK1/IKBKE:IRF7 [mitochondrial outer membrane]
TRAF6 associates with and activates IRF7 but not IRF3.
Where:
  dsRNA:DDX58/IFIH1:MAVS:TRAF2/TRAF6:TANK:2xpS172-TBK1/IKBKE = complex of activated TBK1, IKBKE homodimers, dsRNA:DDX58/IFIH1:MAVS:TRAF2/TRAF6:TANK
  activated TBK1, IKBKE homodimers = any of p-S172-IKBKE homodimer, p-S172-TBK1 homodimer
  p-S172-IKBKE homodimer = complex of 2 p-S172-IKBKE
  p-S172-IKBKE: with O-phospho-L-serine at 172
  p-S172-TBK1 homodimer = complex of 2 p-S172-TBK1
  p-S172-TBK1: with O-phospho-L-serine at 172
  dsRNA:DDX58/IFIH1:MAVS:TRAF2/TRAF6:TANK:TBK1/IKBKE:IRF7 = complex of dsRNA:DDX58/IFIH1:MAVS:TRAF2/TRAF6:TANK:2xpS172-TBK1/IKBKE, IRF7
Evidence (PubMed): 15361868, 19479062
Leads to: step 5

Step 5. Phosphorylation and release of IRF7
Equation: dsRNA:DDX58/IFIH1:MAVS:TRAF2/TRAF6:TANK:TBK1/IKBKE:IRF7 [mitochondrial outer membrane] + 2 ATP [cytosol] => p-S477,479-IRF7 [cytosol] + 2 ADP [cytosol] + dsRNA:DDX58/IFIH1:MAVS:TRAF2/TRAF6:TANK:2xpS172-TBK1/IKBKE [mitochondrial outer membrane]
Enzyme or catalyst: dsRNA:DDX58/IFIH1:MAVS:TRAF2/TRAF6:TANK:TBK1/IKBKE:IRF7 [mitochondrial outer membrane], protein serine/threonine kinase activity (active unit: TBK1, IKBKE) (EC 2.7.11.-)
IRF7 is activated through phosphorylation of residues Ser477 and Ser479 by TBK1/IKKi kinase complex.
Where:
  p-S477,479-IRF7: with O-phospho-L-serine at 477, O-phospho-L-serine at 479
Evidence (PubMed): 16914100
Leads to: step 6

Step 6. Dimerization of p-IRF7
Equation: 2 p-S477,479-IRF7 => p-2S-IRF7:p-2S-IRF7
Location: cytosol
Phosphorylation stimulates the C-terminal autoinhibitory domain of IRF7 to attain a highly extended conformation triggering dimerization through extensive contacts to a second IRF7 subunit.
Where:
  p-2S-IRF7:p-2S-IRF7 = complex of 2 p-S477,479-IRF7
Evidence (PubMed): 11073981, 20043992
Follows, from another pathway: Phosphorylation and release of IRF7 upon TLR7/8 or 9 activation (in TRAF6 mediated IRF7 activation in TLR7/8 or 9 signaling)
Leads to: step 7
Leads on, in another pathway, to: p-IRF7:p-IRF7 translocates to the nucleus (in DEx/H-box helicases activate type I IFN and inflammatory cytokines production)

Step 7. Translocation of p-IRF7:p-IRF7 to nucleus
Equation: p-2S-IRF7:p-2S-IRF7 [cytosol] => 2xp-S477,S479-IRF7 [nucleoplasm]
p-IRF7 dimers are then transported into the nucleus and assemble with the coactivator CBP/p300 to activate transcription of type I interferons and other target genes.
Where:
  2xp-S477,S479-IRF7 = complex of 2 p-S477,S479-IRF7
  p-S477,S479-IRF7: with O-phospho-L-serine at 477, O-phospho-L-serine at 479
Evidence (PubMed): 11073981, 20043992
Leads to: step 8

Step 8. p-IRF7 dimer interacts with coactivator CBP/p300
Equation: 2xp-S477,S479-IRF7 + CBP/p300 => CBP/p300:pIRF7:pIRF7
Location: nucleoplasm
p-IRF7 dimers after translocation into nucleus interact with the coactivators p300 and CBP (CREB-binding protein) to form a stable complex. This interaction further increases the transcriptional activity of IRF7.
Where:
  CBP/p300 = any of CREBBP, EP300
  CBP/p300:pIRF7:pIRF7 = complex of 2xp-S477,S479-IRF7, CBP/p300
Evidence (PubMed): 12604599
Leads to: step 12

Step 9. TBK1, IKBKE form homodimers
Equation: dsRNA:DDX58/IFIH1:MAVS:TRAF2/TRAF6:TANK:TBK1/IKBKE [mitochondrial outer membrane] + TBK1, IKBKE [cytosol] => dsRNA:DDX58/IFIH1:MAVS:TRAF2/TRAF6:TANK:2xTBK1/IKBKE [mitochondrial outer membrane]
TBK1 (tumor necrosis factor (TNF) receptor-associated factor (TRAF) family member-associated NF-κB activator (TANK)-binding kinase 1) and its close homolog inhibitor-kappa-B kinase (IKK) epsilon (IKKε or IKBKE) are serine/threonine-protein kinases that trigger phosphorylation of interferon regulatory factor 3 (IRF3) and IRF7 and subsequent expression of type I interferons (IFNs; IFN-α/β). Type I IFNs can induce the expression of numerous antiviral genes called interferon-stimulated genes (ISGs). Structural studies revealed a dimeric assembly of TBK1 stabilized by an extensive network of interactions among its kinase, ubiquitin-like (ULD) and scaffold/dimerization (SDD) domains (Larabi A et al. 2013; Tu D et al. 2013). IKBKE was also reported to form dimers (Nakatsu Y et al. 2014). Even though the contacts that stabilize the TBK1 dimer are largely conserved in IKKε (IKBKE), studies reported differences in activation mechanisms between TBK1 and IKBKE (Larabi A et al. 2013; Tu D et al. 2013; Nakatsu Y et al. 2014). While the C-terminal region was required for dimerization of IKBKE and downstream signaling, a C-terminally truncated fragment of TBK1 formed a dimer both in vitro and in vivo and was able to induce IRF3 phosphorylation (Nakatsu Y et al. 2014). Mutants that interfere with TBK1 dimerization showed significantly reduced trans-autophosphorylation upon expression in human embryonic kidney 293 (HEK293) cells (Larabi A et al. 2013). An intact TBK1 dimer was modified by K63-linked polyubiquitination on lysine 30 and lysine 401, and these modifications were required for TBK1 activation in HEK293 cells (Tu D et al. 2013). Similar findings were reported for IKBKE (Zhou AY et al. 2013). Further, interferon-β expression was ablated in TBK1-/- mouse embryo fibroblasts (MEFs) cells reconstituted with dimerization defective TBK1 mutants (Tu D et al. 2013). Structural studies suggest that TBK1 dimerization is required for kinase activation via transautophosphorylation at Ser172 of dimeric TBK1 (Larabi A et al. 2013; Tu D et al. 2013; Ma X et al. 2012). However, dimerization of TBK1 was not required for TBK1 downstream activity once the activation loop was phosphorylated (Ma X et al. 2012; Larabi A et al. 2013). These observations are supported by findings that amyotrophic lateral sclerosis (ALS)-associated TBK1 mutations in ULD or SDD displayed defects in dimerization of TBK1 without losing kinase activity (Ye J et al. 2019). The Reactome event shows homodimer formation of TBK1 and/or IKBKE in the RIG-I-like receptors (RLRs):mitochondrial antiviral-signaling protein (MAVS) signaling pathway.
Where:
  dsRNA:DDX58/IFIH1:MAVS:TRAF2/TRAF6:TANK:2xTBK1/IKBKE = complex of TBK1:TBK1, IKBKE:IKBKE, dsRNA:DDX58/IFIH1:MAVS:TRAF2/TRAF6:TANK
  TBK1:TBK1, IKBKE:IKBKE = any of TBK1:TBK1, IKBKE:IKBKE
  TBK1:TBK1 = complex of 2 TBK1
  IKBKE:IKBKE = complex of 2 IKBKE
Evidence (PubMed): 24722368, 22619329, 23453972, 31748271, 23453971
Leads to: step 10

Step 10. Phosphorylation of TBK1/IKBKE
Equation: dsRNA:DDX58/IFIH1:MAVS:TRAF2/TRAF6:TANK:2xTBK1/IKBKE => dsRNA:DDX58/IFIH1:MAVS:TRAF2/TRAF6:TANK:2xpS172-TBK1/IKBKE
Location: mitochondrial outer membrane
Enzyme or catalyst: dsRNA:DDX58/IFIH1:MAVS:TRAF2/TRAF6:TANK:2xTBK1/IKBKE, protein serine/threonine kinase activity (active unit: TBK1:TBK1, IKBKE:IKBKE) (EC 2.7.11.-)
Viral nucleic acids are sensed by cellular pattern-recognition receptors (PRRs), such as RIG-I-like receptors (RLR). RLRs activate the adaptor protein called mitochondrial antiviral-signaling protein (MAVS). MAVS recruits TBK1 (tumor necrosis factor (TNF) receptor-associated factor (TRAF) family member-associated NF-κB activator (TANK)-binding kinase 1) and/or its close homolog inhibitor-kappa-B kinase (IKK) epsilon (IKKε or IKBKE) via TRAFs (Fitzgerald KA et al. 2003; Fang R et al. 2017). The enzymatic activity of TBK1/IKBKE is initiated by phosphorylation at Ser172 located in the T loop of the TBK1 and IKKε kinase domains, which is essential for the enhancement of kinase activity (Shimada T et al. 1999; Kishore N et al. 2002; Ma X et al. 2012; Gu L et al. 2013). TBK1 forms a homodimer (Larabi A et al. 2013; Tu D et al. 2013) and structural studies suggest that dimerization of TBK1 precludes autophosphorylation and activation in cis (Larabi A et al. 2013). IKBKE is also a dimer (Nakatsu Y et al. 2014). Other kinases such as IKKs were also implicated in TBK1/IKBKE activation (Fang R et al. 2017). Further, K63-linked polyubiquitination on Lys30 and Lys401 enhanced TBK1/IKBKE activation in HEK293 cells (Tu D et al. 2013; Zhou AY et al. 2013).
Activated TBK1 and IKBKE in turn trigger phosphorylation of interferon regulatory factor 3 (IRF3) and IRF7 and subsequent expression of type I interferons (IFNs; IFN-α/β). Type I IFNs can induce the expression of numerous antiviral genes called interferon-stimulated genes (ISGs).
Many viruses have evolved numerous mechanisms to evade antiviral action of type I IFNs by acting at the level of the TBK1/IKBKE kinases. For example, nonstructural protein 13 (nsp13) of severe acute respiratory syndrome coronavirus type 2 (SARS-CoV-2) binds and blocks TBK1 phosphorylation, while nsp6 binds TBK1 to suppress TBK1-mediated phosphorylation of IRF3 (Xia H et al. 2020). SARS-CoV-2 membrane protein M interacts with MAVS and TBK1 thus preventing the formation of MAVS signalosome (Zheng Y et al. 2020).
Evidence (PubMed): 10421793, 24722368, 23453969, 22619329, 23478265, 32979938, 12692549, 23453972, 11839743, 23453971, 29125880

Step 11. Formation of VAF (virus-activated factor) complex
Equation: IRF3-P:IRF7-P + CBP/p300 => VAF (virus-activated factor)
Location: nucleoplasm
IRF3 and IRF7 associate with each other and they further interact with the coactivators CBP and p300 to form a more potent transcription factor complex called VAF (virus-activated factor).
Where:
  IRF3-P:IRF7-P = complex of p-5S-IRF3, p-S477,S479-IRF7
  p-5S-IRF3: with O-phospho-L-serine at 396, O-phospho-L-serine at 398, O-phospho-L-serine at 402, O-phospho-L-serine at 405, O-phospho-L-threonine at 404
  VAF (virus-activated factor) = complex of IRF3-P:IRF7-P, CBP/p300
Evidence (PubMed): 9660935
Follows, from another pathway: Translocation of phosphorylated IRF3,IRF7 dimers into nucleus (in TRAF3-dependent IRF activation pathway)
Leads to: step 12

Step 12. VAF/pIRF7:CBP/p300 binds the promoters of type-I IFN genes
Equation: VAF/pIRF7:CBP/p300 + Type-I IFN genes => VAF/pIRF7:CBP/p300 bound to type I IFN gene promoter
Location: nucleoplasm
IRF7 and VAF transcription factors binds to IFN-alpha and IFN-beta promoter regions and induce the IFN-alpha and beta mRNA.
Where:
  VAF/pIRF7:CBP/p300 = any of CBP/p300:pIRF7:pIRF7, VAF (virus-activated factor)
  Type-I IFN genes = any of IFNB1 gene, IFNA genes
  IFNA genes = any of IFNA1 gene (IFNA13), IFNA10 gene, IFNA14 gene, IFNA16 gene, IFNA17 gene, IFNA2 gene, IFNA21 gene, IFNA4 gene, IFNA5 gene, IFNA6 gene, IFNA7 gene, IFNA8 gene
  VAF/pIRF7:CBP/p300 bound to type I IFN gene promoter = complex of VAF/pIRF7:CBP/p300, Type-I IFN genes
Evidence (PubMed): 9822609
Leads to: step 13

Step 13. Expression of Interferon-alpha and beta mediated by VAF/pIRF7:CBP/p300
Equation: Type-I IFN genes [nucleoplasm] => IFNA/B [extracellular region]
Activated by: VAF/pIRF7:CBP/p300 bound to type I IFN gene promoter [nucleoplasm] (active unit: VAF/pIRF7:CBP/p300)
The Interferon alpha and beta genes are transcribed and translated yielding IFNA and IFNB which are secreted. IRF7 and VAF transcription factors binds to IFN-alpha and IFN-beta promoter regions and induce the IFN-alpha and beta mRNA.
Where:
  IFNA/B = any of IFNA, IFNB1
  IFNA = any of IFNA10, IFNA14, IFNA16, IFNA17, IFNA2, IFNA21, IFNA4, IFNA5, IFNA6, IFNA7, IFNA8, IFNA1
Evidence (PubMed): 9822609, 20627800

Genes (30): CREBBP, EP300, IFIH1, IFNA1, IFNA10, IFNA13, IFNA14, IFNA16, IFNA17, IFNA2, IFNA21, IFNA4, IFNA5, IFNA6, IFNA7, IFNA8, IFNB1, IKBKE, IRF3, IRF7, MAVS, RIGI, RNF135, SIKE1, TANK, TBK1, TRAF2, TRAF6, TRIM25, TRIM4